Organism: Homo sapiens

Steps, following the curated links (steps without a link are placed after those that make their inputs):

Step 1: SLC29A3 transports nucleosides from lysosomal lumen to cytosol
The human gene SLC29A3 encodes the equilibrative nucleoside transporter 3 (ENT3). It is abundant in many tissues, especially the placenta and is localized intracellularly on the lysosomal membrane. SLC29A3 mediates the reversible transport of nucleosides and the nucleobase adenine (Baldwin et al. 2005). Defects in SLC29A3 can cause histiocytosis-lymphadenopathy plus syndrome (HLAS; MIM:602782), an autosomal recessive disorder characterised by combined features from 2 or more of four histiocytic disorders (Molho-Pessach et al. 2008).
Reaction: nucleosides [lysosomal lumen] => nucleosides [cytosol]
Enzyme or catalyst: SLC29A3 [lysosomal membrane], nucleoside transmembrane transporter activity
Where:
  nucleosides = any of Ade-Rib, Cyt-Rib, Gua-Rib, Ino, Thy-dRib, Ura-Rib, Ade
  Ade-Rib = adenosine
  Cyt-Rib = cytidine
  Gua-Rib = guanosine
  Ino = inosine
  Thy-dRib = thymidine
  Ura-Rib = uridine
  Ade = adenine
References, PMID: 15701636, 18940313
Next: step 7, step 2, step 5

Step 2: Equilibrative transport (export) of nucleosides and free bases by solute carrier family 29 (nucleoside transporters), member 1
The plasma membrane-associated protein SLC29A1 mediates the reversible transport of one molecule of adenosine, cytosine, guanosine, inosine, thymidine, or uridine from the extracellular space to the cytosol.
Reaction: ligands of SLC28A3 & 29A1 [cytosol] => ligands of SLC28A3 & 29A1 [extracellular region]
Enzyme or catalyst: SLC29A1-like proteins [plasma membrane], nucleoside transmembrane transporter activity
Where:
  ligands of SLC28A3 & 29A1 = any of Ade-Rib, Cyt-Rib, Gua-Rib, Ino, Thy-dRib, Ura-Rib
  SLC29A1-like proteins = any of SLC29A1, SLC29A2
References, PMID: 8986748

Step 3: Equilibrative transport (import) of nucleosides and free bases by solute carrier family 29 (nucleoside transporters), member 1
The plasma membrane-associated protein SLC29A1 mediates the reversible transport of one molecule of adenosine, guanosine, inosine, or uridine from the cytosol to the extracellular space.
Reaction: ligands of SLC28A3 & 29A1 [extracellular region] => ligands of SLC28A3 & 29A1 [cytosol]
Enzyme or catalyst: SLC29A1-like proteins [plasma membrane], nucleoside transmembrane transporter activity
References, PMID: 8986748
Next: step 15

Step 4: Concentrative transport (import) of a nucleoside and two sodium ions by solute carrier family 28 (sodium-coupled nucleoside transporter), member 3
The plasma membrane-associated protein SLC28A3 mediates the transport of one molecule of adenosine, cytidine, guanosine, inosine, thymidine, or uridine, and two sodium ions, from the extracellular space to the cytosol.
Reaction: ligands of SLC28A3 & 29A1 [extracellular region] + 2 Na+ [extracellular region] => 2 Na+ [cytosol] + ligands of SLC28A3 & 29A1 [cytosol]
Enzyme or catalyst: SLC28A3 [plasma membrane], nucleoside:sodium symporter activity
References, PMID: 11032837
Next: step 15

Step 5: Equilibrative transport (export) of adenosine and biogenic amines by solute carrier family 29 (nucleoside transporters), member 4
The human gene SLC29A4 encodes the equilibrative nucleoside transporter 4 (ENT4). It is ubiquitously expressed and mediates the reversible transport of the nucleoside adenosine at acidic pH (this transport is absent at pH 7.4) (Barnes K et al, 2006). ENT4 has also been shown to mediate the transport of biogenic amines such as serotonin, dopamine, norepinephrine and epinephrine. For this reason, ENT4 is also known as the plasma membrane monoamine transporter (PMAT) (Engel K et al, 2004).
Reaction: ligands of SLC29A4 [cytosol] => ligands of SLC29A4 [extracellular region]
Enzyme or catalyst: SLC29A4 [plasma membrane], nucleoside transmembrane transporter activity
Where:
  ligands of SLC29A4 = any of Ade-Rib, DA, 5HT, ADR, NAd
  DA = dopaminium(1+)
  5HT = serotonin(1+)
  ADR = (R)-adrenaline(1+)
  NAd = (R)-noradrenaline(1+)
References, PMID: 15448143, 16873718

Step 6: Equilibrative transport (import) of adenosine and biogenic amines by solute carrier family 29 (nucleoside transporters), member 4
The human gene SLC29A4 encodes the equilibrative nucleoside transporter 4 (ENT4). It is ubiquitously expressed and mediates the reversible transport of the nucleoside adenosine at acidic pH (this transport is absent at pH 7.4) (Barnes K et al, 2006). ENT4 has also been shown to mediate the transport of biogenic amines such as serotonin, dopamine, norepinephrine and epinephrine. For this reason, ENT4 is also known as the plasma membrane monoamine transporter (PMAT) (Engel K et al, 2004).
Reaction: ligands of SLC29A4 [extracellular region] => ligands of SLC29A4 [cytosol]
Enzyme or catalyst: SLC29A4 [plasma membrane], nucleoside transmembrane transporter activity
References, PMID: 15448143, 16873718
Next: step 15

Step 7: Equilibrative transport (export) of nucleosides and free bases by solute carrier family 29 (nucleoside transporters), member 2
The plasma membrane-associated protein SLC29A2 mediates the reversible transport of one molecule of adenine, adenosine, cytidine, cytosine, guanine, guanosine, hypoxanthine, inosine, thymidine, thymine, uracil, or uridine from the cytosol to the extracellular space.
Reaction: ligands of SLC29A2 [cytosol] => ligands of SLC29A2 [extracellular region]
Enzyme or catalyst: SLC29A2-like proteins [plasma membrane], nucleoside transmembrane transporter activity
Where:
  ligands of SLC29A2 = any of Ade, Ade-Rib, Cyt-Rib, Cyt, Gua, Gua-Rib, hypoxanthine, Ino, Thy-dRib, Thy, Ura, Ura-Rib
  Cyt = cytosine
  Gua = guanine
  Thy = thymine
  Ura = uracil
  SLC29A2-like proteins = any of SLC29A2, SLC29A1
References, PMID: 9478986

Step 8: Equilibrative transport (import) of nucleosides and free bases by solute carrier family 29 (nucleoside transporters), member 2
The plasma membrane-associated protein SLC29A2 mediates the reversible transport of one molecule of adenine, adenosine, cytidine, cytosine, guanine, guanosine, hypoxanthine, inosine, thymidine, thymine, uracil, or uridine from the extracellular space to the cytosol.
Reaction: ligands of SLC29A2 [extracellular region] => ligands of SLC29A2 [cytosol]
Enzyme or catalyst: SLC29A2-like proteins [plasma membrane], nucleoside transmembrane transporter activity
References, PMID: 9478986
Next: step 15

Step 9: ARL2:GTP binds ARL2BP
ADP-ribosylation factor-like protein 2 (ARL2) is a small (21kDa) GTPase protein that is able to bind GDP or GTP. It is implicated in a range of processes from trafficking processes to regulation of microtuble dynamics. ADP-ribosylation factor-like protein 2-binding protein (ARL2BP aka BART) is an effector protein that binds ARL2 (Zhang et al. 2009, Bailey et al. 2009). This binding is dependent on ARL2 being in its GTP-bound form.
Reaction: ARL2:GTP + ARL2BP => ARL2:GTP:ARL2BP
Takes place in: cytosol
Where:
  ARL2:GTP = complex of GTP, ARL2
  ARL2:GTP:ARL2BP = complex of ARL2:GTP, ARL2BP
References, PMID: 19368893, 18981177
Next: step 10

Step 10: ARL2:GTP:ARL2BP translocates from cytosol to the mitochondrial matrix
When ADP-ribosylation factor-like protein 2-binding protein (ARL2BP aka BART) binds GTP-bound ADP-ribosylation factor-like protein 2 (ARL2:GTP), the resultant complex can enter the mitochondrion via an unknown mechanism (Zhang et al. 2009, Bailey et al. 2009). Although ARL2 is a member of the ARF family of G proteins, it lacks the myristoylation at glycine-2 characteristic of that family and thus can move across the mitochondrial membrane into the intermembrane space (Sharer et al. 2002).
Reaction: ARL2:GTP:ARL2BP [cytosol] => ARL2:GTP:ARL2BP [mitochondrial matrix]
References, PMID: 19368893, 11809823, 18981177
Next: step 11

Step 11: ARL2:GTP:ARL2BP binds SLC25A4
The complex between ADP-ribosylation factor-like protein 2-binding protein (ARL2BP aka BART) and GTP-bound ADP-ribosylation factor-like protein 2 (ARL2:GTP) is able to bind the ADP/ATP translocase 1 protein (SLC25A4 aka ANT1) at the mitochondrial inner membrane (Zhang et al. 2009, Bailey et al. 2009). ARL2 is essential for a number of mitochondrial functions, including mitochondrial morphology, motility and maintenance of ATP levels.
Reaction: SLC25A4 [mitochondrial inner membrane] + ARL2:GTP:ARL2BP [mitochondrial matrix] => ARL2:GTP:ARL2BP:SLC25A4 [mitochondrial inner membrane]
Where:
  ARL2:GTP:ARL2BP:SLC25A4 = complex of SLC25A4, ARL2:GTP:ARL2BP
References, PMID: 19368893, 18981177
Next: step 12

Step 12: ADP-ATP translocase maintains a high ADP:ATP ratio in the matrix
A family of antiport, dimeric ATP-ADP translocases (SLC25A4,5,6), preferentially export ATP from the matrix while importing ADP from the cytosol, thereby maintaining a high ADP:ATP ratio in the matrix. When there are increased energy demands on the body, such as under heavy exercise, cytosolic ADP rises and is exchanged with mitochondrial matrix ATP via the transmembrane ADP:ATP translocase. Increased ADP causes the proton-motive force to be discharged and protons enter via ATPase, thereby regenerating the ATP pool. There are 3 isoforms of translocases in humans with isoform 1 (SLC25A4, NAT1) being the heart/skeletal muscle form.
Reaction: ADP [cytosol] + ATP [mitochondrial matrix] => ATP [cytosol] + ADP [mitochondrial matrix]
Enzyme or catalyst: ARL2:GTP:ARL2BP:SLC25A4 [mitochondrial inner membrane], adenine transmembrane transporter activity
References, PMID: 11809823, 24911211
Follows, from another pathway: Enzyme-bound ATP is released; AMP + ATP => 2 ADP

Step 13: Concentrative transport (import) of a nucleoside and a sodium ions by solute carrier family 28 (sodium-coupled nucleoside transporter), member 1
The plasma membrane-associated protein SLC28A1 mediates the transport of one molecule of 2'-deoxyadenosine, adenosine, cytidine, thymidine, or uridine, and one sodium ion, from the extracellular space to the cytosol.
Reaction: ligands of SLC28A1 [extracellular region] + Na+ [extracellular region] => ligands of SLC28A1 [cytosol] + Na+ [cytosol]
Enzyme or catalyst: SLC28A1 [plasma membrane], nucleoside:sodium symporter activity
Where:
  ligands of SLC28A1 = any of dA, Ade-Rib, Cyt-Rib, Thy-dRib, Ura-Rib
  dA = 2'-deoxyadenosine
References, PMID: 9124315
Next: step 15

Step 14: Concentrative transport (import) of nucleosides plus sodium ions by solute carrier family 28 (sodium-coupled nucleoside transporter), member 2
The plasma membrane-associated protein SLC28A2 mediates the transport of one molecule of adenosine, guanosine, inosine, or uridine, and one sodium ion, from the extracellular space to the cytosol.
Reaction: Na+ [extracellular region] + ligands of SLC28A2 [extracellular region] => Na+ [cytosol] + ligands of SLC28A2 [cytosol]
Enzyme or catalyst: SLC28A2 [plasma membrane], nucleoside:sodium symporter activity
Where:
  ligands of SLC28A2 = any of Ade-Rib, Gua-Rib, Ino, Ura-Rib
References, PMID: 10455109, 9435697
Next: step 15

Step 15: SLC29A3 transports nucleosides from cytosol to lysosomal lumen
The human gene SLC29A3 encodes the equilibrative nucleoside transporter 3 (ENT3). It is abundant in many tissues, especially the placenta and is localized intracellularly on the lysosomal membrane. SLC29A3 mediates the reversible transport of nucleosides and the nucleobase adenine (Baldwin et al. 2005). Defects in SLC29A3 can cause histiocytosis-lymphadenopathy plus syndrome (HLAS; MIM:602782), an autosomal recessive disorder characterised by combined features from 2 or more of four histiocytic disorders (Molho-Pessach et al. 2008).
Reaction: nucleosides [cytosol] => nucleosides [lysosomal lumen]
Enzyme or catalyst: SLC29A3 [lysosomal membrane], nucleoside transmembrane transporter activity
References, PMID: 15701636

Step 16: ADP-ATP translocase maintains a high ADP:ATP ratio in the matrix
A family of antiport, ATP-ADP translocases (SLC25A4,5,6), preferentially export ATP from the matrix while importing ADP from the cytosol, thereby maintaining a high ADP:ATP ratio in the matrix. When there are increased energy demands on the body, such as under heavy exercise, cytosolic ADP rises and is exchanged with mitochondrial matrix ATP via the transmembrane ADP:ATP translocase. Increased ADP causes the proton-motive force to be discharged and protons enter via ATPase, thereby regenerating the ATP pool.
There are 3 isoforms of translocases in humans; isoform 1 (SLC25A4) is the heart/skeletal muscle form, isoform 2 (SLC25A5) is the fibroblast form and isoform 3 (SLC25A6) is the liver form. All isoforms exist as homodimers.
Reaction: ADP [cytosol] + ATP [mitochondrial matrix] => ATP [cytosol] + ADP [mitochondrial matrix]
Enzyme or catalyst: ANT homodimer [mitochondrial inner membrane], adenine transmembrane transporter activity
Where:
  ANT homodimer = any of SLC25A5 dimer, SLC25A6 dimer
  SLC25A5 dimer = complex of 2 SLC25A5
  SLC25A6 dimer = complex of 2 SLC25A6
References, PMID: 2648994, 9587671, 5857365, 5840415
Follows, from another pathway: Enzyme-bound ATP is released; AMP + ATP => 2 ADP
Leads on, in another pathway, to: ADP and Pi bind to ATPase

Members (12): ARL2, ARL2BP, SLC25A4, SLC25A5, SLC25A6, SLC28A1, SLC28A2, SLC28A3, SLC29A1, SLC29A2, SLC29A3, SLC29A4

Pathway: Transport of nucleosides and free purine and pyrimidine bases across the plasma membrane
Reactome R-HSA-83936

Parent pathway: Transport of vitamins, nucleosides, and related molecules

Two families of transport proteins mediate the movement of nucleosides and free purine and pyrimidine bases across the plasma membrane. Equilibrative nucleoside transporters allow the movement of these molecules along concentration gradients into or out of cells (Baldwin et al. 2003); concentrative nucleoside transporters actively transport nucleosides into cells by coupling their transport to the inward movement of sodium ions (Gray et al. 2003).
Of the four human equilibrative nucleoside transporters, two are well characterized. SLC29A1 (solute carrier family 29 (nucleoside transporters), member 1) mediates the transport of nucleosides across the plasma membrane. SLC29A2 (solute carrier family 29 (nucleoside transporters), member 2) mediates the transport of both nucleosides and free bases. Transporter specificities were determined by expressing cloned human genes in Xenopus oocytes or in mammalian cultured cell lines whose own nucleotide transporters had been disrupted by mutation. These studies establish that the transport processes are specific and saturable, and that the multiple nucleotides and bases compete for a single binding site on each transporter. Some features of SLC29A2 specificity are complex. For example, in the Xenopus oocyte system, radiolabeled uracil and adenine are taken up, and an excess of either molecule inhibits uptake of radiolabeled hypoxanthine, while in the cultured mammalian cell system, neither adenine nor uracil can inhibit uptake of radiolabeled uridine. If these results reflect ENT2 function in vivo, they indicate that the net movement of a nucleoside or base across the cell membrane is determined not only by its own concentrations in the extracellular space and the cytosol, but also by the concentrations of the other nucleosides and bases competing for access to the transporter.
The human genome encodes three concentrative transporters, SLC28A1, 2, and 3 (solute carrier family 28 (sodium-coupled nucleoside transporter), member 1, 2, and 3). All three genes have been cloned, and expression of the human proteins in Xenopus oocytes has allowed their transport properties to be determined. SLC28A1 mediates the uptake of pyrimidine nucleosides and adenosine (Ritzel et al. 1997); SLC28A2 the uptake of purine nucleosides and uridine (Wang et al. 1997); and SLC28A3 the uptake of purine and pyrimidine nucleosides (Ritzel et al. 2001). Amino acid sequence motifs that determine the specificities of these transporters have been identified in studies of chimeric and mutant proteins (Loewen et al. 1999). SLC28A3 protein co-transports two sodium ions per nucleoside; SLC28A1 and 2 transport one sodium per nucleoside (Ritzel et al. 2001).
Physiological roles for nucleoside and base transport include provision of nucleosides to cells with little capacity to synthesize these molecules de novo, and regulation of extracellular levels of adenosine, which is released from muscle during intense exercise and has signaling properties. In kidney and intestinal epithelia, the combination of apically localized CNT transporters and basolaterally localized ENT transporters provides a mechanism for net transport of nucleosides (Mangravite et al. 2003). These transporters also mediate the uptake of nucleoside analogs used clinically as anti-viral and anti-tumor drugs.
Orthologs of human concentrative and equilibrative transporter proteins have been identified in many eukaryotes, but functional studies of transporters even from organisms closely related to humans (e.g. rat, Gerstin et al. 2002) have revealed differences in substrate specificities. Prediction of drug uptake and other functions of these molecules by human - model organism orthology is thus risky.
References, PMID: 12856181, 11032837, 12527552, 10455109, 9124315, 9435697, 12110519, 12838422